Schematic representation of the model
Replication of Marek's Disease Virus Is Dependent on Synthesis of De Novo Fatty Acid and Prostaglandin E2. Nitish Boodhoo, et al. J Virol. 2019 Jul 1;93(13):e00352-19. PMC6580946, F6

Schematic representation of the model. MDV systematically modulates cellular lipid metabolic pathways to support its replication through FAS and COX-2/PGE2 pathways. (1) Infection of CEFs with MDV results in an increase of de novo FAS pathway generation, which is required for MDV replication. (2) Fatty acid can be stored in lipid droplet organelles as a site for eicosanoid biosynthesis. (3) Subsequently, PGE2 is biosynthesized enzymatically from arachidonic acid by inducible COX-2. Signaling of PGE2 is mediated through its EP2 and EP4 receptors in MDV-infected cells. Specific enzymes studied along the pathway and their relative importance for MDV infection are highlighted in yellow. Major metabolites which were identified as essential lipids are highlighted in green.

Candidate Mus musculus genes, from OCR of the figure and alias matching: Fasn, Fas, Acc
